Pathway: CTP biosynthesis via de novo pathway
Organism: Dehalococcoides mccartyi (strain CBDB1)

Class: Pyrimidine metabolism

Sub-pathway: UDP from UMP (UMPK route)
Step 1 of 1: Uridylate kinase, gene pyrH (cbdbA319), UniProt Q3ZZC3, EC 2.7.4.22
  UMP + ATP = UDP + ADP [RHEA:24400]
  Regulation: Allosterically activated by GTP. Inhibited by UTP.
  Location: Cytoplasm
  Evidence for the pathway: by sequence model

Sub-pathway: CTP from UDP
Step 2 of 2: CTP synthase, gene pyrG (cbdbA1371), UniProt Q3ZYU1, EC 6.3.4.2
  UTP + L-glutamine + ATP + H2O = CTP + L-glutamate + ADP + phosphate + 2 H(+) [RHEA:26426]
  L-glutamine + H2O = L-glutamate + NH4(+) [RHEA:15889]
  UTP + NH4(+) + ATP = CTP + ADP + phosphate + 2 H(+) [RHEA:16597]
  Regulation: Allosterically activated by GTP, when glutamine is the substrate; GTP has no effect on the reaction when ammonia is the substrate. The allosteric effector GTP functions by stabilizing the protein conformation that binds the tetrahedral intermediate(s) formed during glutamine hydrolysis. Inhibited by the product CTP, via allosteric rather than competitive inhibition.
  Function: Catalyzes the ATP-dependent amination of UTP to CTP with either L-glutamine or ammonia as the source of nitrogen. Regulates intracellular CTP levels through interactions with the four ribonucleotide triphosphates.
  Evidence for the pathway: by sequence model
